# cytochrome c-type biogenesis protein CcmH
KEGG ortholog K02200
Symbol: ccmH

[Functional classification]
* KEGG Orthology (KO) > Not Included in Pathway or Brite > Unclassified: signaling and cellular processes > Structural proteins

[Genes in model organisms]
* Arabidopsis thaliana (thale cress): CCMH
* Escherichia coli K-12 MG1655: ccmH
* Oryza sativa japonica (Japanese rice): CCMH
* Pseudomonas aeruginosa PAO1: ccmH, cycH

[Cross-references]
* COG: COG0457 COG3088
